A biosynthetic gene cluster
Organism: Bacillus circulans (NCBI taxon 1397)
Biosynthetic class: saccharide
Locus: AB097196.1
Annotation: completeness unknown, quality questionable.

Genes, in cluster order
- orf1 (BAE07056.1; 171 aa, - strand): hypothetical protein
- btrR1 (BAE07057.1; 217 aa, + strand): possible transcriptional regulator. predicted role: regulatory
- btrU (BAE07058.1; 191 aa, + strand): possible oxidoreductase
- btrR2 (BAE07059.1; 380 aa, + strand): possible transcriptional regulator
- btrT (BAE07060.1; 77 aa, + strand): BtrT
- btrS (BAE07061.1; 418 aa, + strand): L-Glutamine:2-deoxy-scyllo-inosose aminotransferase. predicted role: biosynthetic, additional; domain order Aminotran_1_2
- btrN (BAE07062.1; 250 aa, + strand): BtrN. predicted role: biosynthetic, additional; domains TIGR04085, SPASM
- btrM (BAE07063.1; 389 aa, + strand): glycosyltransferase. predicted role: biosynthetic, additional; domains Glycos_transf_1
- btrL (BAE07064.1; 604 aa, + strand): BtrL. predicted role: biosynthetic; domains NeoL
- btrA (BAE07065.1; 1225 aa, + strand): BtrA
- btrB (BAE07066.1; 432 aa, + strand): possible aminotransferase. predicted role: biosynthetic, additional; domain order Aminotran_3
- btrC (BAE07067.1; 368 aa, + strand): 2-deoxy-scyllo-inosose synthase. predicted role: biosynthetic; domains DOIS, DHQ_synthase
- btrD (BAE07068.1; 275 aa, + strand): BtrD. predicted role: biosynthetic, additional; domains PIG-L
- btrE (BAE07069.1; 349 aa, + strand): possible oxidoreductase. predicted role: biosynthetic, additional; domain order PKS_ER
- btrF (BAE07070.1; 232 aa, + strand): possible dehydrogenase. predicted role: biosynthetic, additional
- btrG (BAE07071.1; 156 aa, + strand): BtrG
- btrH (BAE07072.1; 302 aa, + strand): BtrH
- btrI (BAE07073.1; 87 aa, + strand): possible carrier protein. predicted role: biosynthetic, additional; domain order PP-binding
- btrJ (BAE07074.1; 419 aa, + strand): BtrJ. predicted role: biosynthetic, additional; domains ATP-grasp_3, ATP-grasp
- btrK (BAE07075.1; 428 aa, + strand): BtrK. predicted role: biosynthetic, additional; domains Orn_DAP_Arg_deC, Orn_Arg_deC_N
- btrO (BAE07076.1; 341 aa, + strand): BtrO. predicted role: biosynthetic, additional
- btrP (BAE07077.1; 213 aa, + strand): BtrP. predicted role: biosynthetic, additional
- btrV (BAE07078.1; 82 aa, + strand): BtrV
- btrQ (BAE07079.1; 456 aa, + strand): possible dehydrogenase
- btrW (BAE07080.1; 585 aa, + strand): possible ABC transporter. predicted role: transport
- btrX (BAE07081.1; 458 aa, + strand): possible ABC transporter. predicted role: transport

References: PMID 11132962, PMID 16156513

This cluster makes butirosin A, butirosin B (MIBiG BGC0000693).

Compounds
- butirosin A: C21H41N5O12, 555.2752 Da; SMILES C1[C@@H]([C@H]([C@@H]([C@H]([C@@H]1NC(=O)[C@H](CCN)O)O)O[C@H]2[C@@H]([C@H]([C@H](O2)CO)O)O)O[C@@H]3[C@@H]([C@H]([C@@H]([C@H](O3)CN)O)O)N)N; bioactivity: antibacterial; database ids pubchem:12302171
- butirosin B: C21H41N5O12, 555.2752 Da; SMILES C1[C@@H]([C@H]([C@@H]([C@H]([C@@H]1NC(=O)[C@H](CCN)O)O)O[C@H]2[C@@H]([C@@H]([C@H](O2)CO)O)O)O[C@@H]3[C@@H]([C@H]([C@@H]([C@H](O3)CN)O)O)N)N; bioactivity: antibacterial; database ids pubchem:12302172